Summary of the signaling pathways of PKMζ-mediated late-LTP
Memory maintenance by PKMζ — an evolutionary perspective. Todd Charlton Sacktor. Mol Brain. 2012;5:31-31. PMC3517905, F1

Summary of the signaling pathways of PKMζ-mediated late-LTP. Transcription from an internal promoter within the PRKCZ gene expresses a PKMζ mRNA that encodes a PKCζ catalytic domain (green) without a regulatory domain (red). The PKMζ mRNA, which is transported to dendrites of neurons, is translationally repressed. During strong afferent synaptic stimulation, glutamate (Glu) stimulates both postsynaptic AMPAR and NMDARs. The increase in postsynaptic Ca2+ through the activated NMDAR stimulates multiple effector molecules that upregulate PKMζ synthesis and downregulate PKMζ degradation. The newly translated PKMζ is rapidly phosphorylated by PDK1 to achieve a fully active state. PKMζ enhances its own translation by phosphorylating PIN1. The persistent activity of PKMζ then maintains both increases in postsynaptic GluA2-containing AMPARs by decreasing receptor endocytosis through an NSF-dependent pathway, and increases in PSD-95 aggregation. Adapted from [].

Text mining of the figure suggests these Homo sapiens genes: PRKCZ, CAT, MTOR, PIN1, PDK1, PKM, NSF, BDNF
